EC 5.99.1.4: 2-hydroxychromene-2-carboxylate isomerase (BRENDA)
KEGG pathways: Microbial metabolism in diverse environments; Naphthalene degradation
MetaCyc pathways: carbaryl degradation; naphthalene degradation (aerobic)

Eaton, R.W.; Chapman, P.J. Bacterial metabolism of naphthalene: Construction and use of recombinant bacteria to study ring cleavage of 1,2-dihydroxynaphthalene and subsequent reactions (1992), J. Bacteriol., 174, 7542-7554.
Organisms: Pseudomonas putida
Protein: nahD (Q51948)
Substrates and products: 2-hydroxy-2H-chromene-2-carboxylate <=> (3E)-4-(2-hydroxyphenyl)-2-oxobut-3-enoate (extracts of Escherichia coli JM109 carrying pRE718 catalyze the conversion of trans-o-hydroxybenzylidenepyruvate or 2-hydroxychromene-2-carboxylate to an equilibrium mixture that contained 55% 2-hydroxychromene-2-carboxylate and 45% trans-o-hydroxybenzylidenepyruvate at pH 7. At pH 10 the reaction occus entirely in on direction, the conversion of 2-hydroxychromene-2-carboxylate to trans-o-hydroxybenzylidenepyruvate. The product is identified by nuclear magnetic resonance spectroscopy. This isomerization occurs spontaneously, although at a slower rate than the enzyme-catalyzed reaction; product: i.e. (E)-2'-hydroxybenzylidenepyruvate, i.e. trans-o-hydroxybenzylidenepyruvate)
Cloning: expression in Escherichia coli
Names used: 2-hydroxychromene-2-carboxylate isomerase; HCCA isomerase

Thompson, L.C.; Ladner, J.E.; Codreanu, S.G.; Harp, J.; Gilliland, G.L.; Armstrong, R.N. 2-Hydroxychromene-2-carboxylic acid isomerase: a kappa class glutathione transferase from Pseudomonas putida (2007), Biochemistry, 46, 6710-6722.
Organisms: Pseudomonas putida
Protein: nahD (Q51948)
Substrates and products: 2-hydroxy-2H-chromene-2-carboxylate -> (3E)-4-(2-hydroxyphenyl)-2-oxobut-3-enoate (glutathione (GSH)-dependent interconversion. The isomerization reaction involves a short-lived covalent adduct between the sulfur of GSH and C7 of the substrate; product: i.e. (E)-2'-hydroxybenzylidenepyruvate, i.e. trans-o-hydroxybenzylidenepyruvate)
Cofactors: glutathione (the dimeric protein binds one molecule of GSH very tightly and a second molecule of GSH with much lower affinity. The enzyme is unstable in the absence of GSH. The turnover number in the forward direction greatly exceeds off rates for GSH, suggesting that GSH acts as a tightly bound cofactor in the reaction. Km: 0.017 mM)
Inhibitors (-): (3E)-4-(2-hydroxyphenyl)-2-oxobut-3-enoate (i.e. (E)-2'-hydroxybenzylidenepyruvate)
Ki: 0.136 mM for (3E)-4-(2-hydroxyphenyl)-2-oxobut-3-enoate (pH 7.0, 25°C)
KM: 0.084 mM for 2-hydroxychromene-2-carboxylate (pH 7.0, 25°C); 0.138 mM for (E)-2'-hydroxybenzylidenepyruvate (pH 7.0, 25°C)
kcat: 19 s-1 for (3E)-4-(2-hydroxyphenyl)-2-oxobut-3-enoate (pH 7.0, 25°C); 47 s-1 for 2-hydroxy-2H-chromene-2-carboxylate (pH 7.0, 25°C)
Subunits: dimer
Stability: unstable in absence of GSH
Crystal structure: crystal structure of the enzyme at 1.7 A resolution
Names used: 2-hydroxychromene-2-carboxylic acid isomerase; HCCA isomerase

R. W., Eaton Organization and evolution of naphthalene catabolic pathways: sequence of the DNA encoding 2-hydroxychromene-2-carboxylate isomerase and trans-o-hydroxybenzylidenepyruvate hydratase-aldolase from the NAH7 plasmid (1994), J. Bacteriol., 176, 7757-7762.
Organisms: Pseudomonas putida
Protein: nahD (Q51948)
Subunits: x * 23031, calculated from sequence
Molecular weight: 23031 Da (x * 23031, calculated from sequence)
pI: 5.4 (calculated from sequence)
Names used: 2-hydroxychromene-2-carboxylate isomerase

Ohmoto, T.; Kinoshita, T.; Moriyoshi, K.; Sakai, K.; Hamada, N.; Ohe, T. Purification and some properties of 2-hydroxychromene-2-carboxylate isomerase from naphthalenesulfonate-assimilating Pseudomonas sp. TA-2 (1998), J. Biochem., 124, 591-597.
Organisms: Pseudomonas sp., Pseudomonas sp. TA-2
Substrates and products: 2-hydroxy-2H-chromene-2-carboxylate -> (3E)-4-(2-hydroxyphenyl)-2-oxobut-3-enoate (the product trans-o-hydroxybenzylidenepyruvate is analyzed by 1H NMR spectrum; product: i.e. (E)-2'-hydroxybenzylidenepyruvate, i.e. trans-o-hydroxybenzylidenepyruvate) [Pseudomonas sp., Pseudomonas sp. TA-2]
Activators (+): glutathione (activates above 0.15 mM) [Pseudomonas sp.]
Inhibitors (-): Cu2+ [Pseudomonas sp.]; Hg2+ [Pseudomonas sp.]; iodoacetic acid [Pseudomonas sp.]; monoiodoacetate [Pseudomonas sp.]
KM: 0.053 mM for 2-hydroxy-2H-chromene-2-carboxylate (pH 7.4, 30°C) [Pseudomonas sp.]
Specific activity: 62 µmol/min/mg [Pseudomonas sp.]
Subunits: monomer (1 * 25000, SDS-PAGE) [Pseudomonas sp.]
Molecular weight: 25000 Da (1 * 25000, SDS-PAGE) [Pseudomonas sp.]; 27000 Da (gel filtration) [Pseudomonas sp.]
Temperature optimum: 8 °C [Pseudomonas sp.]
Temperature range: 6.8-9.5 °C (pH 6.8: about 35% of maximal activity, pH 9.5: about 40% of maximal activity) [Pseudomonas sp.]
pI: 5 (isoelectric focusing) [Pseudomonas sp.]
pH stability: 1.5-10 (4°C, 40 h, stable in the range of pH 1.5 to 10.0) [Pseudomonas sp.]
Thermal stability: 45 °C (10 min, stable at temperature up to) [Pseudomonas sp.]; 50 °C (10 min, in presence of glutathione at 2.5 mM, the enzyme is stable up to) [Pseudomonas sp.]; 55 °C (10 min, 13% of the original activity remains. In presence of glutathione at 2.5 mM, 68% of the original activity remains after 10 min) [Pseudomonas sp.]
Names used: 2HC2CA isomerase [Pseudomonas sp.]

Keck, A.; Conradt, D.; Mahler, A.; Stolz, A.; Mattes, R.; Klein, J. Identification and functional analysis of the genes for naphthalenesulfonate catabolism by Sphingomonas xenophaga BN6 (2006), Microbiology, 152, 1929-1940.
Organisms: Sphingobium xenophagum, Sphingobium xenophagum BN6
Protein: nsaD (Q9X9Q7) (BN6) [Sphingobium xenophagum, Sphingobium xenophagum BN6]
Cloning: a gene cluster is identified on the plasmid pBN6 which codes for several enzymes participating in the degradative pathway for naphthalenesulfonates. A DNA fragment of 16915 bp is sequenced which contains 17 ORFs. The genes encoding the 1,2-dihydroxynaphthalene dioxygenase, 2-hydroxychromene-2-carboxylate isomerase, and 29-hydroxybenzalpyruvate aldolase of the naphthalenesulfonate pathway are identified on the DNA fragment and the encoded proteins are heterologously expressed in Escherichia coli [Sphingobium xenophagum]
Names used: nsaD [Sphingobium xenophagum]

Kuhm, A.E.; Knackmuss, H.-J.; Stolz, A. 2-Hydroxychromene-2-carboxylate isomerase from bacteria that degrade naphthalenesulfonates (1993), Biodegradation, 4, 155-162.
Organisms: Brevundimonas vesicularis, Comamonas testosteroni
Protein: BN6, DSM 6383 [Brevundimonas vesicularis]; A3, DSM 676 [Comamonas testosteroni]
Natural substrates and products: enzyme degrades naphthalenesulfonates [Comamonas testosteroni, Brevundimonas vesicularis]
Substrates and products: 2-hydroxy-2H-chromene-2-carboxylate -> (3E)-4-(2-hydroxyphenyl)-2-oxobut-3-enoate [Comamonas testosteroni, Brevundimonas vesicularis]; 2-hydroxybenzo[g]chromene-2-carboxylate -> ? (more unstable than 2-hydroxychromene-2-carboxylate) [Comamonas testosteroni, Brevundimonas vesicularis]; 2,5-dihydroxychromene-2-carboxylate is no substrate [Comamonas testosteroni, Brevundimonas vesicularis]
Metals and ions: no increase of enzyme activity is found after (pre)incubation of the enzyme with ZnSO4, COCl2, FeCl2 or MnCl2 (each 2 mM) [Comamonas testosteroni, Brevundimonas vesicularis]
Activators (+): 2-mercaptoethanol [Comamonas testosteroni]; dithiothreitol [Comamonas testosteroni]; glutathione (highest enzyme activity is found after preincubation of the enzyme with glutathione at alkaline pH-values. To determine enzyme activities during the purification procedure, it is necessary to reactivate the enzyme with glutathione) [Comamonas testosteroni]; glutathione (no enzyme activity is found when the enzyme preparations have been preincubated without or with only 10 mM glutathione) [Brevundimonas vesicularis]
Inhibitors (-): no significant inhibition is observed after one day incubation with 50 mM EDTA [Brevundimonas vesicularis, Comamonas testosteroni]
KM: 0.23 mM for 2-hydroxychromene-2-carboxylate [Comamonas testosteroni]; 0.27 mM for 2-hydroxy-2H-chromene-2-carboxylate [Brevundimonas vesicularis]
Specific activity: 0.005 µmol/min/mg (spectrophotometrically) [Comamonas testosteroni, Brevundimonas vesicularis]; 0.14 µmol/min/mg (for 2-hydroxychromene-2-carboxylate as substrate) [Brevundimonas vesicularis]; 0.2 µmol/min/mg (enzyme activity increases when the cell extract is incubated for 15 min with glutathione (5 mM) prior to the assay. The addition of glutathione (0.2 mM) directly to the assay does not increase enzyme activity) [Comamonas testosteroni, Brevundimonas vesicularis]; 0.27 µmol/min/mg (for 2-hydroxychromene-2-carboxylate as substrate) [Comamonas testosteroni]; 55.4 µmol/min/mg (last purification step) [Comamonas testosteroni]
Subunits: monomer (1 * 24700, SDS-PAGE) [Comamonas testosteroni, Brevundimonas vesicularis]
Molecular weight: 24700 Da (SDS-PAGE) [Comamonas testosteroni, Brevundimonas vesicularis]
pH optimum: 9 (in glycine-NaOH-buffer, highest enzyme activity is found after preincubation of the enzyme with glutathione at alkaline pH-values) [Comamonas testosteroni]; 9.5 (in glycine-NaOH-buffer) [Brevundimonas vesicularis]; 10 (assay at) [Comamonas testosteroni]
pH range: 8-9.5 (at pH 9.0 50% and at pH 8.0 only 5% of the maximal activity is found, respectively) [Brevundimonas vesicularis]; 8-9.3 (effect of glutathione is optimal between pH 8 and pH 9.3. In contrast, no activation is observed when the enzyme is incubated with glutathione at pH 5.0. Activities higher than 70% of this optimal activity are found at pH-values in the range 8.0-9.5 in glycine-NaOH- or Tris/HC1-buffer. At pH 7 about 50% and at pH 5.5 10% of the optimal activity is observed) [Comamonas testosteroni]
Storage: 4°C, purifed enzyme, Tris HCl, pH 7.5, 100 mM NaCl, 1 month 52% loss of activity [Comamonas testosteroni, Brevundimonas vesicularis]
Purification: at room temperature by use of a fast-protein liquid chromatography system [Comamonas testosteroni]; partially purified by anion-exchange chromatography [Brevundimonas vesicularis]
Names used: 2-hydroxychromene-2-carboxylate isomerase [Comamonas testosteroni, Brevundimonas vesicularis]; 2HCCAI [Comamonas testosteroni, Brevundimonas vesicularis]